Biosynthetic pathway of sphingolipids that mediate expressions of genes associated with cellular processes in cancer
Sphingolipids and expression regulation of genes in cancer. Gauri A. Patwardhan, et al. Prog Lipid Res. ;50(1):104-114. PMC3012148, F2

Biosynthetic pathway of sphingolipids that mediate expressions of genes associated with cellular processes in cancer. Dotted arrows indicate particular sphingolipids that up- or down-regulate gene expression (Up, Down). CerS, ceramide synthase; GCS, glucosylceramide synthase; LacCerS, lactosylceramide synthase; Gb3S, globotriaosylceramide synthase; GCase, glucosylceramide β-glucosidase; GLA, α-galactosidase A; GALC, galactosylceramidase; SphK, sphingosine kinase; SPPase, sphingosine phosphate phosphatase; CerK, ceramide kinase; CPPase, ceramide phosphate phosphatase; GM3S, GM3 synthase.

Automatic matches of the figure's words to Homo sapiens gene names (unchecked): TXNIP, MMP1, CS, CERK, CDK4, EGFR, ZNF580, BAX, BID, STIM1, GFAP, CCND1, PTEN, LEFTY1, FGF4
